TF-miRNA-gene network
MicroRNA-302a is involved in folate deficiency-induced apoptosis through the AKT-FOXO1-BIM pathway in mouse embryonic stem cells. Yan Liang, et al. Nutr Metab (Lond). 2020;17:103. PMC7720404, F1

TF-miRNA-gene network. In the regulatory network, miRNAs are represented by squares, transcription factors by triangles, and interactions by one arrow shape

Possible Homo sapiens genes, matched automatically to the figure's text: PLCB2, PIK3R3, RAC2, RALGDS, ROCK2, RUNX1, CALM1, GRB2, AKT3, RBL2, CAMK2B, PAK4, CX3CL1, DUSP2, PIK3R5, KPNA1, PPARG, PRKCB, NKX2-2, STAT5B, MIR34A, CCNE2, STAT3, SEMA4G, CLDN22, PPP3R1, PRKCA, SMAD5, CLDN3, WASL, DGKE, SOS1, CALML3, DAPK1, SUGT1, PLCD1, BMPR1B, ESAM, ACTB, SRF, ITGB3, E2F2, NKX2-5, GNG5, CLDN10, GNG10, USP45, PLCB4, CLDN16, MYH10, PDGFRB, GNA11, SEMA4D
Possible Mus musculus genes, matched automatically to the figure's text: Plcb2, Pik3r3, Rac2, Ralgds, Rock2, Runx1, Fgf15, Calm1, Grb2, H2-DMb2, Akt3, Rbl2, H2-DMb1, Camk2b, Pak4, Cx3cl1, Dusp2, Pik3r5, Kpna1, Pparg, Prkcb, Nkx2-2, Stat5b, Mir34a, Ccne2, Stat3, Sema4g, Cldn22, Ppp3r1, Prkca, Smad5, Cldn3, Wasl, Dgke, Sos1, Calml3, Dapk1, Sugt1, Plcd1, Bmpr1b, Esam, Actb, Srf, Itgb3, E2f2, Nkx2-5, Gng5, Cldn10, Gng10, Usp45, Plcb4, Cldn16, Myh10, Pdgfrb, Gna11, Sema4d
